A compound

[Properties]
* Formula: C11H8N2S
* Exact mass: 200.0408
* Mol weight: 200.2596

[Reactions]
* 2-(L-Cystein-S-yl)-2-(1H-indol-3-yl)acetonitrile + 2 [Reduced NADPH---hemoprotein reductase] + 2 Oxygen <=> this compound + Hydrogen cyanide + CO2 + 2 [Oxidized NADPH---hemoprotein reductase] + 4 H2O (R11813, EC 1.14.19.52)
* (R)-Dihydrocamalexate + [Reduced NADPH---hemoprotein reductase] + Oxygen <=> this compound + CO2 + [Oxidized NADPH---hemoprotein reductase] + 2 H2O (R11815, EC 1.14.19.52)

This compound is Camalexin.
KEGG compound C21721
Also called: 3-(Thiazol-2-yl)indole

[Cross-references]
* PubChem: 350078298
